EC 3.1.3.16: protein-serine/threonine phosphatase (BRENDA) (part 22 of 30)
Reaction: [a protein]-serine/threonine phosphate + H2O = [a protein]-serine/threonine + phosphate

Subunits:
- PP1 possesses a hydrophobic pocket which binds a peptide motif of the type RVXF that is present in most of the known PP1 targeting/regulatory subunits; Homo sapiens [Fortwendel 2009]
- PP5 contains an unique tetratricopeptide repeat TPR-containing N-termiinal regulatory domain, PP5-Rac-GTP docking and structure modeling using crystal structure PDB code 1A17; Rattus norvegicus [Gentile 2006]
- TbALPH1 has 734 amino acids and is almost equally split into a C-terminal domain, the catalytic domain and an N-terminal domain. TbALPH1 also has an asparagine-rich region within the N-terminal domain; Trypanosoma brucei brucei [Kramer 2017]
- association of catalytic subunit PP1alpha with regulatory subunits, e.g. the neuronal regulatory subunit neurabin-I, or GM, the skeletal muscle glycogen-targeting subunit, overview; Homo sapiens [Gibbons 2005]
- domain structure overview; Mycolicibacterium smegmatis, Mycobacterium tuberculosis [Sharma 2016]
- enzyme PP2A can exist as a dimer of a catalytic (PP2A-C) and scaffold (PP2A-A) subunits, or as a trimer of scaffolding, catalytic and regulatory subunits; Homo sapiens [Heijman 2017]
- functional PP1 enzymes classically consist of a complex between the catalytic C subunit (PP1c or PPP1C, four isoforms) and one or more regulators (R or PPP1R). PP1-binding domains allow a single PP1c subunit to recruit more than one regulator, using what is described as a molecular-lego strategy. There is especially an incredible diversity of PP1-interacting proteins in the brain; Homo sapiens [Hoffman 2017]
- homology modeling and analysis of the three-dimensional structure of PrpC using the structure of Streptococcus agalactiae serine/threonine phosphatase as template, PDB ID 2PK0, overview. Comparison of PrpC structure with typical PP2C phosphatases; Mycoplasmopsis synoviae [Menegatti 2015]
- molecular basis for N-terminal TPR domain-mediated regulation of Ppp5, overview; Homo sapiens [Yang 2005]
- regulatory subunit B56alpha forms a holoenzyme with the PP2A catalytic subunit; Homo sapiens [Arnold 2006]
- several catalytic subunit and regulatory subunit forms, properties and interactions, overview; Drosophila melanogaster, Homo sapiens, Saccharomyces cerevisiae, Caenorhabditis elegans [Cohen 2005]
- the CnA hydrophobic cleft, containing the NIR site, defines a common docking site for CN regulators, motifs involved in calcineurin inetractions with RCAN proteins, overview. The CnA beta-strand 14 is required for binding to the RCAN EV-motif. The EV-motif blocks CN/NFAT signaling but does not inhibit calcineurin phosphatase activity; Homo sapiens [Martinez-Martinez 2009]
- the enzyme is a phosphatase consisting of an N-terminal receiver domain and a eukaryotic type Ser/Thr phosphatase domain; Pseudomonas aeruginosa [Hsu 2008]
- the enzyme is located in a multimeric phosphorylation complex in giant neurons; Rattus norvegicus [Hatori 2004]
- the enzymes are monomers or heterodimers, the different serine/threonine protein phosphatases are formed by different catalytic subunits forming the different isozymes; Drosophila melanogaster, Mus musculus [Gallego 2005]
- the enzymes are monomers or heterodimers, the different serine/threonine protein phosphatases are formed by only some different catalytic subunits forming the different isozymes in humans, isozyme PP5 contains an extended N-terminal domain with three tetratricopeptide repeat, TPR, motifs which possesses autoinhibitory function and are important for interaction with other proteins; Homo sapiens [Gallego 2005]
- the typical mammalian PP2A enzyme exists as a heterotrimer of a scaffolding A subunit (PPP2R1 A/B isoforms), a catalytic C subunit (PP2Ac or PPP2C A/B isoforms) and one of 23 regulatory B-type subunits belonging to one of 4 distinct families: B (PPP2R), B' (PPP2R5), B'' (PPP2R3) or B'''/striatins (PPP2R4). B, B' and B'' families each comprise several isoforms (named A, B, C etc. or alpha, beta, gamma etc.). Other atypical regulatory subunits, such as alpha4, can also associate with PP2Ac; Homo sapiens [Hoffman 2017]
- x * 130000, SDS-PAGE XPR130, x * 72000, SDS-PAGE, XN73; Xenopus laevis [Stevens 2003]
- x * 16954, sequence calculation, x * 19000, recombinant enzyme, SDS-PAGE; Streptococcus pyogenes serotype M1, Streptococcus pyogenes serotype M28 [Kant 2015]
- x * 25000, recombinant His6-tagged enzyme, SDS-PAGE; Escherichia coli [Rajagopalan 2018]
- x * 30000, about, recombinant His-tagged wild-type and mutant enzymes, SDS-PAGE; Mycoplasmopsis synoviae [Menegatti 2015]
- x * 33340, calculation from sequence; Pyrodictium abyssi [Mai 1998]
- x * 33765, calculated from sequence; Saccharolobus solfataricus [Leng 1995]
- x * 34000, SDS-PAGE and calculated from nucleic acid sequence; Plasmodium falciparum [Dobson 2001]
- x * 35000, catalytic subunit, SDS-PAGE; Mus musculus [Taira 2013]
- x * 36000, SDS-PAGE; Homo sapiens, Pyricularia oryzae [Rubiolo 2012, Du 2013]
- x * 36000, catalytic subunit of PP1, SDS-PAGE, x * 37000, catalytic subunit of PP2A, SDS-PAGE, x * 60000, regulatory subunit of PP2A, SDS-PAGE; Rattus norvegicus [Hatori 2004]
- x * 37000, SDS-PAGE; Drosophila melanogaster [Szoor 2001]
- x * 38500, calculated from amino acid sequence; Homo sapiens [Peti 2013]
- x * 45000, cleaved and active form, SDS-PAGE; Rattus norvegicus [Hayashi 2009]
- x * 45000-50000 + x * 130000, recombinant Ppp5, SDS-PAGE; Homo sapiens [Zeke 2005]
- x * 51000, recombinant His-tagged enzyme, SDS-PAGE, x * 43827, recombinant His-tagged enzyme, mass spectrometry; Salmonella enterica [Lai 2005]
- x * 52000-53000 Da, wild-type, SDS-PAGE, x * 37000, DELTAN-Pph22p, SDS-PAGE; Saccharomyces cerevisiae [Zabrocki 2002]
- x * 57000 + x * 66000, SDS-PAGE; Zea mays [Awotunde 2000]
- x * 76000; Homo sapiens [Cohen 2004]
- x * 80000, SDS-PAGE; Plasmodium falciparum [Lindenthal 2002]
- dimer; Meleagris gallopavo, Mammalia, Sus scrofa, Rattus norvegicus, Bos taurus [Ballou 1986, Klee 1985, Takeda 1985, Mumby 1986, Tamura 1980b]
- dimer (1 * 35000 + 1 * 32000, SDS-PAGE); Rattus norvegicus [Foley 2007]
- dimer (1 * 61000 + 1 * 19000, calcineurin A, catalytic subunit + calcineurin B, Ca2+-binding subunit); Rattus norvegicus [Haddy 1994]
- dimer (1 * 65000 + 1 * 36000, the PP2A holoenzyme consists of an about 36 kDa catalytic subunit C and an about 65 kDa structural subunit A that together form an AC core dimer); Homo sapiens [Gushiken 2008]
- dimer (2 * 41000, SDS-PAGE); Busycotypus canaliculatus [Brooks 1996]
- dimer (2 * 60000, SDS-PAGE); Saccharomyces boulardii (nom. inval.) [Buts 2006]
- dimer (AB, phosphatase 2B, i.e. calcineurin, A: 61000, catalytic subunit, calmodulin and cation binding, SDS-PAGE); Meleagris gallopavo [Pato 1985]
- dimer (alpha1,beta1, or AC, alpha: 32000-40000, catalytic, beta: 58000-69000, phosphatase IV); Homo sapiens [Takeda 1985, Usui 1988]
- dimer (calcineurin B: 19200, Ca2+ binding, 35% homology with bovine brain calmodulin); Bos taurus [Martin 1987]
- dimer (phosphatase 2A2); Mammalia, Oryctolagus cuniculus [Mumby 1986, Tung 1985]
- dimer (phosphatase SMP-IV); Meleagris gallopavo [Pato 1985]
- dimer (phosphatase SP); Bos taurus [Damuni 1987a]
- dimer (the enzyme is composed of a catalytic subunit and a regulatory subunit, the latter is an EF-hand Ca2+-binding protein); Homo sapiens [Liu 2005]
- heterodimer; Homo sapiens, Neurospora crassa, Lingulodinium polyedra, Caenorhabditis elegans [Cohen 2004, Gallego 2005, Lee 2009]
- heterodimer (1 * 4000 + 1 * 20000, SDS-PAGE); Saccharomyces cerevisiae [Suhre 2006]
- heterodimer (1 * 60000 + 1 * 36000, SDS-PAGE); Homo sapiens [Kochinyan 2007]
- heterodimer (and higher molecular mass structures); Homo sapiens [Cohen 2004]
- heterodimer (isozyme PP1 and isozyme PP2B); Homo sapiens [Wang 2008c]
- heterodimer (with fused calmodulin binding and autoinhibitory domains); Homo sapiens [Cohen 2004]
- heterotrimer; Homo sapiens, Rattus norvegicus, Arabidopsis thaliana [Cohen 2004, Eichhorn 2009, Van Kanegan 2009, Chen 2014]
- heterotrimer (1 * 60000, subunit A, + 2 * 18000, subunit B, retina isozyme CaN A and B subunits, SDS-PAGE); Bos taurus [Zuo 2010]
- heterotrimer (1 * 65000 + 1 * 36000 + 1 * ?, the PP2A core enzyme comprises a 65000 Da scaffold subunit and a 36000 Da catalytic subunit, to gain full activity toward specific substrates the PP2A core enzyme interacts with a variable regulatory subunit to form a heterotrimeric holoenzyme); Homo sapiens [Xu 2008]
- heterotrimer (1 * 65000 + 1 * 36000 + 1 * ?, the heterotrimer consists of a 36000 Da catalytic C subunit, a 65000 Da structural A subunit, and a regulatory B subunit PP2AB); Mus musculus [Kim 2008]
- heterotrimer (1 * 75000 + 1 * 65000 + 1 * 38000, SDS-PAGE); Tulipa gesneriana [Azad 2006]
- heterotrimer (alphbetagamma, 1 * 38000 + 1 * 65000 + 1 * 74000, SDS-PAGE); Zea mays [Dong 2001]
- heterotrimer (composed of the PP6 catalytic subunit bound to a suppressor of initiation of transcription 4-associated protein domain scaffold subunit that associates with ankyrin repeat protein 28); Homo sapiens [Stefansson 2008]
- heterotrimer (holoenzyme); Homo sapiens [Cho 2007]
- heterotrimer (predominant cellular holoenzyme form consisting of a structural A, a variable B, and a catalytic C subunit); Homo sapiens [Codreanu 2006]
- heterotrimer (the PP2A holoenzyme consists of a heterodimeric core enzyme, comprising a scaffolding subunit and a catalytic subunit, as well as a variable regulatory subunit); Homo sapiens [Wang 2008c]
- heterotrimer (the heterotrimeric PP2A holoenzyme PP2ABAC consists of a B subunit complexed with the PP2A structural (A) and catalytic (C) subunits); Saccharomyces cerevisiae [Li 2008]
- heterotrimer (the majority of PP2A complexes within a cell are heterotrimers, consisting of a catalytic C subunit, a structural A subunit, and one regulatory B-type subunit); Homo sapiens [Sents 2013]
- heterotrimer (x-ray crystallography); Rattus norvegicus [Hurley 2007]
- homodimer (alpha2, SDS-PAGE); Arabidopsis thaliana [Andreeva 2001a]
- monomer; Homo sapiens [Cohen 2004]
- monomer (1 * 33000, phosphatase PP2Ac, SDS-PAGE); Neurospora crassa [Szöör 1995]
- monomer (1 * 35000 Da, SDS-PAGE); Arabidopsis thaliana [Stubbs 2001]
- monomer (1 * 48000, gel filtration and SDS-PAGE); Arabidopsis thaliana [Andreeva 2001a]
- monomer (1 * 57000, with fused TPR domain); Homo sapiens [Cohen 2004]
- monomer (1 * 92000, SDS-PAGE); Psophocarpus tetragonolobus [Ganguly 1999]
- monomer (fused PIX binding domain); Homo sapiens [Cohen 2004]
- monomer (fused collagen homology domain); Homo sapiens [Cohen 2004]
- monomer (phosphatase KAP, SDS-PAGE); Homo sapiens [Hanlon 1998]
- More the PTEN C-tail and a segment in the N-terminal region of the catalytic domain directly interact; Homo sapiens [Chen 2016a]
- tetramer (AB'C2, phosphatase 2A0, A: 60000, B: 54000, C: 36000, rabbit, SDS-PAGE); Oryctolagus cuniculus [Ballou 1986, Tung 1985]
- tetramer (alpha2,beta2, phosphatase PCS-X, alpha: 75000, beta: 40000, Artemia, HPLC-gel filtration after treatment with mercaptoethanol); Artemia sp. [Thoen 1986]
- trimer; Sus scrofa, Mammalia, Rattus norvegicus, Bos taurus, Saccharomyces cerevisiae [Takeda 1985, Mumby 1986, Nagase 1997, Vazquez-Martin 2008]
- trimer (1 * 65000 + 1 * 52000 + 1 * 36000, heterotrimeric phosphatase 2A catalyzing the dephosphorylation of fructose-6-phosphate,2-kinase:fructose-2,6-bisphosphatase); Rattus norvegicus [Nishimura 1995]
- trimer (PP2A is a trimeric enzyme composed of a dimeric core consisting of a structural A subunit, a catalytic C subunit and a variable B subunit that confers targeting specificity); Mus musculus, Homo sapiens [Kilili 2010]
- trimer (alpha1, beta1,gamma1, phosphatase III); Homo sapiens, Rattus norvegicus [Takeda 1985, Usui 1988, Tamura 1980a]
- trimer (alpha1,beta1,delta1, phosphatase I); Homo sapiens [Takeda 1985, Usui 1988]
- trimer (alpha1beta1gamma1, 1 * 31000 + 1 * 69000 + 1 * 56000, SDS-PAGE); Sus scrofa [Imaoka 1983]
- trimer (alpha: 32000-38000, beta: 60000-69000, gamma: 54000-57000, delta: 74000); Meleagris gallopavo [Pato 1985]
- trimer (alphabetagamma, 1 * 66000 + 1 * 57000 + 1 * 38000, SDS-PAGE); Zea mays [Awotunde 2000]
- trimer (heterotrimer composed of a catalytic subunit and two divergent regulatory subunits, different subunit variants allow the formation of several different combination, i.e. isozymes); Homo sapiens [Thelin 2005]
- trimer (phosphatase 2A, 1 * 72000 + 1 * 63000 + 1 * 34000, SDS-PAGE); Homo sapiens [Nagase 1997]
- trimer (phosphatase 2A1); Oryctolagus cuniculus [Mumby 1986, Tung 1985]
- trimer (phosphatase PP2A, A: 1 * 63000, B: 1 * 55000, C: 1 * 60000-63000, i.e. catalytic subunit, SDS-PAGE); Homo sapiens [Kamibayashi 1992]
- trimer (phosphatase PP2A, catalytic subunit C, regulatory subunits A and B, 1 * 37000 + 1 * 65000 + 1 * 55000); Dictyostelium discoideum [Murphy 1999]
- trimer (phosphatase SMP-I); Meleagris gallopavo [Pato 1985]
- trimer (the enzyme consists of a scaffolding A subunit, a catalytic C subunit, and one of several regulatory subunits B, B', or B''); Saccharomyces cerevisiae [Koren 2004]
- trimer (the isozyme PP2A is composed of subunits A, C, and B56gamma); Homo sapiens [Gallego 2005]

References:
[Ballou 1986] Ballou, L.M.; Fischer, E.H. Phosphoprotein phosphatases (1986), The Enzymes, 3rd Ed. (Boyer, P. D. , ed.), 17, 311-361.
[Klee 1985] Klee, C.B.; Krinks, M.H.; Manalan, A.S.; Draetta, G.F.; Newton, D.L. Control of calcineurin protein phosphatase activity (1985), Adv. Protein Phosphatases, 1, 135-146.
[Takeda 1985] Takeda, M.; Usui, H.; Imazu, M.; Imanoka, T.; Kinohara, N.; Tsukamoto, H.; Maeta, K. The interaction and function of subunits in protein phosphatase 2A from pig heart and human erythrocyte (1985), Adv. Protein Phosphatases, 1, 215-233.
[Pato 1985] Pato, M.D. Properties of the smooth muscle phosphatase from turkey gizzard (1985), Adv. Protein Phosphatases, 1, 367-382.
[Thoen 1986] Thoen, C.; van Hove, L.; Stegers, H. The function of phosphorylation-dephosphorylation in messenger ribonucleoprotein translation (1986), Adv. Protein Phosphatases, 3, 121-150.
[Mumby 1986] Mumby, M. The structure and function of cardiac protein phosphatases (1986), Adv. Protein Phosphatases, 3, 301-326.
[Damuni 1987a] Damuni, Z.; Reed, L.J. Purification and characterization of a divalent cation-independent, spermine-stimulated protein phosphatase from bovine kidney mitochondria (1987), J. Biol. Chem., 262, 5133-5138.
[Martin 1987] Martin, B.L.; Graves, D.J. The chemical mechanism of calcineurin: A model for phosphotyrosyl protein phosphatases (1987), Adv. Protein Phosphatases, 4, 95-125.
[Usui 1988] Usui, H.; Imazu, M.; Maeta, K.; Tsukamoto, H.; Azuma, K.; Takeda, M. Three distinct forms of type 2A protein phosphatase in human erythrocyte cytosol (1988), J. Biol. Chem., 263, 3752-3761.
[Tung 1985] Tung, H.Y.L.; Alemany, S.; Cohen, P. The protein phosphatases involved in cellular regulation. 2. Purification, subunit structure and properties of protein phosphatases-2A0, 2A1, and 2A2 from rabbit skeletal muscle (1985), Eur. J. Biochem., 148, 253-263.
[Tamura 1980a] Tamura, S.; Tsuiki, S. Purification and subunit structure of rat-liver phosphoprotein phosphatase, whose molecular weight is 260000 by gel filtration (phosphatase IB) (1980), Eur. J. Biochem., 111, 217-224.
[Tamura 1980b] Tamura, S.; Kikuchi, H.; Kikuchi, K.; Hiraga, A.; Tsuiki, S. Purification and subunit structure of a high-molecular-weight phosphoprotein phosphatase (phosphatase II) from rat liver (1980), Eur. J. Biochem., 104, 347-355.
[Imaoka 1983] Imaoka, T.; Imazu, M.; Usui, H.; Kinohara, N.; Takeda, M. Resolution and reassociation of three distinct components from pig heart phosphoprotein phosphatase (1983), J. Biol. Chem., 258, 1526-1535.
[Kamibayashi 1992] Kamibayashi, C.; Lickteig, R.L.; Estes, R.; Walter, G.; Mumby, M.C. Expression of a subunit of protein phosphatase 2A and characterization of its interaction with the catalytic and regulatory subunits (1992), J. Biol. Chem., 267, 21864-21872.
[Haddy 1994] Haddy, A.; Rusnak, F. Overexpression and characterization of a recombinant form of rat calcineurin A (1994), Biochem. Biophys. Res. Commun., 200, 1221-1229.
[Nishimura 1995] Nishimura, M.; Uyeda, K. Purification and characterization of a novel xylulose 5-phosphate-activated protein phosphatase catalyzing dephosphorylation of fructose-6-phosphate,2-kinase:fructose-2,6-bisphosphatase (1995), J. Biol. Chem., 270, 26341-26346.
[Szöör 1995] Szöör, B.; Feher, Z.; Bako, E.; Erdödi, F.; Szabo, G.; Gergely, P.; Dombradi, V. Isolation and characterization of the catalytic subunit of protein phosphatase 2A from Neurospora crassa (1995), Comp. Biochem. Physiol. B, 112, 515-522.
[Brooks 1996] Brooks, S.P.J.; Storey, K.B. Purification and characterization of a protein phosphatase that dephosphorylates pyruvate kinase in an anoxia tolerant animal (1996), Biochem. Mol. Biol. Int., 38, 1223-1234.
[Nagase 1997] Nagase, T.; Murakami, T.; Nozaki, H.; Inoue, R.; Nishito, Y.; Tanabe, O.; Usui, H.; Takeda, M. Tissue and subcellular distributions, and characterization of rat brain protein phosphatase 2A containing a 72-kDa delta/B subunit (1997), J. Biochem., 122, 178-187.
[Hanlon 1998] Hanlon, N.; Barford, D. Purification and crystallization of the CDL-associated protein phosphatase KAP expressed in Escherichia coli (1998), Protein Sci., 7, 508-511.
[Ganguly 1999] Ganguly, S.; Singh, M. Purification and characterization of a protein phosphatase from winged bean (1999), Phytochemistry, 52, 239-246.
[Murphy 1999] Murphy, M.B.; Levi, S.K.; Egelhoff, T.T. Molecular characterization and immunolocalization of Dictyostelium discoideum protein phosphatase 2A (1999), FEBS Lett., 456, 7-12.
[Szoor 2001] Szoor, B.; Gross, S.; Alphey, L. Biochemical characterization of recombinant Drosophila type 1 serine/threonine protein phosphatase (PP1c) produced in Pichia pastoris (2001), Arch. Biochem. Biophys., 396, 213-218.
[Andreeva 2001a] Andreeva, A.V.; Solov'eva, O.V.; Kakuev, D.L.; Kutuzov, M.A. Purification of plant protein phosphatase PP7 and evidence for its redox regulation (2001), Arch. Biochem. Biophys., 396, 65-70.
[Awotunde 2000] Awotunde, O.S.; Sugajska, E.; Zolnierowicz, S.; Muszynska, G. Characterisation of two protein phosphatase 2A holoenzymes from maize seedlings (2000), Biochim. Biophys. Acta, 1480, 65-76.
[Stubbs 2001] Stubbs, M.D.; Tran, H.T.; Atwell, A.J.; Smith, C.S.; Olson, D.; Moorhead, G.B. Purification and properties of Arabidopsis thaliana type 1 protein phosphatase (PP1) (2001), Biochim. Biophys. Acta, 1550, 52-63.
[Zabrocki 2002] Zabrocki, P.; Swiatek, W.; Sugajska, E.; Thevelein, J.M.; Wera, S.; Zolnierowicz, S. The Saccharomyces cerevisiae type 2A protein phosphatase Pph22p is biochemically different from mammalian PP2A (2002), Eur. J. Biochem., 269, 3372-3382.
[Stevens 2003] Stevens, I.; Janssens, V.; Martens, E.; Dilworth, S.; Goris, J.; Van Hoof, C. Identification and characterization of B"-subunits of protein phosphatase 2 A in Xenopus laevis oocytes and adult tissues (2003), Eur. J. Biochem., 270, 376-387.
[Dobson 2001] Dobson, S.; Bracchi, V.; Chakrabarti, D.; Barik, S. Characterization of a novel serine/threonine protein phosphatase (PfPPJ) from the malaria parasite, Plasmodium falciparum (2001), Mol. Biochem. Parasitol., 115, 29-39.
[Lindenthal 2002] Lindenthal, C.; Klinkert, M.Q. Identification and biochemical characterisation of a protein phosphatase 5 homologue from Plasmodium falciparum (2002), Mol. Biochem. Parasitol., 120, 257-268.
[Dong 2001] Dong, L.; Ermolova, N.V.; Chollet, R. Partial purification and biochemical characterization of a heteromeric protein phosphatase 2A holoenzyme from maize (Zea mays L.) leaves that dephosphorylates C4 phosophoenolpyruvate carboxylase (2001), Planta, 213, 379-389.
[Cohen 2004] Cohen, P.T.W Overview of protein serine/threonine phosphatases (2004), Topics in Current Genetics (Arino, J. , Alexander, D. R. Eds. ) Springer, 5, 1-20.
[Zeke 2005] Zeke, T.; Morrice, N.; Vazquez-Martin, C.; Cohen, P.T. Human protein phosphatase 5 dissociates from heat-shock proteins and is proteolytically activated in response to arachidonic acid and the microtubule-depolymerizing drug nocodazole (2005), Biochem. J., 385, 45-56.
[Gallego 2005] Gallego, M.; Virshup, D.M. Protein serine/threonine phosphatases: life, death, and sleeping (2005), Curr. Opin. Cell Biol., 17, 197-202.
[Yang 2005] Yang, J.; Roe, S.M.; Cliff, M.J.; Williams, M.A.; Ladbury, J.E.; Cohen, P.T.; Barford, D. Molecular basis for TPR domain-mediated regulation of protein phosphatase 5 (2005), EMBO J., 24, 1-10.
[Cohen 2005] Cohen, P.T.; Philp, A.; Vazquez-Martin, C. Protein phosphatase 4 - from obscurity to vital functions (2005), FEBS Lett., 579, 3278-3286.
[Hatori 2004] Hatori, H.; Zenkoh, T.; Kobayashi, M.; Ohtsu, Y.; Shigematsu, N.; Setoi, H.; Hino, M.; Handa, H. FR225659-binding proteins: identification as serine/threonine protein phosphatase PP1 and PP2A using high-performance affinity beads (2004), J. Antibiot., 57, 456-461.
[Koren 2004] Koren, R.; Rainis, L.; Kleinberger, T. The scaffolding A/Tpd3 subunit and high phosphatase activity are dispensable for Cdc55 function in the Saccharomyces cerevisiae spindle checkpoint and in cytokinesis (2004), J. Biol. Chem., 279, 48598-48606.
[Gibbons 2005] Gibbons, J.A.; Weiser, D.C.; Shenolikar, S. Importance of a surface hydrophobic pocket on protein phosphatase-1 catalytic subunit in recognizing cellular regulators (2005), J. Biol. Chem., 280, 15903-15911.
[Thelin 2005] Thelin, W.R.; Kesimer, M.; Tarran, R.; Kreda, S.M.; Grubb, B.R.; Sheehan, J.K.; Stutts, M.J.; Milgram, S.L. The cystic fibrosis transmembrane conductance regulator is regulated by a direct interaction with the protein phosphatase 2A (2005), J. Biol. Chem., 280, 41512-41520.
[Lai 2005] Lai, S.M.; Le Moual, H. PrpZ, a Salmonella enterica serovar typhi serine/threonine protein phosphatase 2C with dual substrate specificity (2005), Microbiology, 151, 1159-1167.
[Liu 2005] Liu, L.; Zhang, J.; Yuan, J.; Dang, Y.; Yang, C.; Chen, X.; Xu, J.; Yu, L. Characterization of a human regulatory subunit of protein phosphatase 3 gene (PPP3RL) expressed specifically in testis (2005), Mol. Biol. Rep., 32, 41-45.
[Arnold 2006] Arnold, H.K.; Sears, R.C. Protein phosphatase 2A regulatory subunit B56alpha associates with c-myc and negatively regulates c-myc accumulation (2006), Mol. Cell. Biol., 26, 2832-2844.
[Gentile 2006] Gentile, S.; Darden, T.; Erxleben, C.; Romeo, C.; Russo, A.; Martin, N.; Rossie, S.; Armstrong, D.L. Rac GTPase signaling through the PP5 protein phosphatase (2006), Proc. Natl. Acad. Sci. USA, 103, 5202-5206.
[Codreanu 2006] Codreanu, S.G.; Adams, D.G.; Dawson, E.S.; Wadzinski, B.E.; Liebler, D.C. Inhibition of protein phosphatase 2A activity by selective electrophile alkylation damage (2006), Biochemistry, 45, 10020-10029.
[Kochinyan 2007] Kochinyan, S.; Sun, L.; Ghosh, I.; Barshevsky, T.; Xu, J.; Xu, M.Q. Use of intein-mediated phosphoprotein arrays to study substrate specificity of protein phosphatases (2007), Biotechniques, 42, 63-69.
[Suhre 2006] Suhre, M.H.; Wegele, H.; Wandinger, S.K. Expression, purification and refolding of the phosphatase domain of protein phosphatase 1 (Ppt1) from Saccharomyces cerevisiae (2006), Int. J. Biol. Macromol., 39, 23-28.
[Azad 2006] Azad, M.A.; Sawa, Y.; Ishikawa, T.; Shibata, H. Purification and characterization of protein phosphatase 2A from petals of the tulip Tulipa gesnerina (2006), J. Biochem. Mol. Biol., 39, 671-676.
[Hurley 2007] Hurley, T.D.; Yang, J.; Zhang, L.; Goodwin, K.D.; Zou, Q.; Cortese, M.; Dunker, A.K.; DePaoli-Roach, A.A. Structural basis for regulation of protein phosphatase 1 by inhibitor-2 (2007), J. Biol. Chem., 282, 28874-28883.
[Cho 2007] Cho, U.S.; Xu, W. Crystal structure of a protein phosphatase 2A heterotrimeric holoenzyme (2007), Nature, 445, 53-57.
[Foley 2007] Foley, T.D.; Petro, L.A.; Stredny, C.M.; Coppa, T.M. Oxidative inhibition of protein phosphatase 2A activity: role of catalytic subunit disulfides (2007), Neurochem. Res., 32, 1957-1964.
[Buts 2006] Buts, J.P.; Dekeyser, N.; Stilmant, C.; Delem, E.; Smets, F.; Sokal, E. Saccharomyces boulardii produces in rat small intestine a novel protein phosphatase that inhibits Escherichia coli endotoxin by dephosphorylation (2006), Pediatr. Res., 60, 24-29.
[Stefansson 2008] Stefansson, B.; Ohama, T.; Daugherty, A.E.; Brautigan, D.L. Protein phosphatase 6 regulatory subunits composed of ankyrin repeat domains (2008), Biochemistry, 47, 1442-1451.
[Eichhorn 2009] Eichhorn, P.J.; Creyghton, M.P.; Bernards, R. Protein phosphatase 2A regulatory subunits and cancer (2009), Biochim. Biophys. Acta, 1795, 1-15.
[Vazquez-Martin 2008] Vazquez-Martin, C.; Rouse, J.; Cohen, P.T. Characterization of the role of a trimeric protein phosphatase complex in recovery from cisplatin-induced versus noncrosslinking DNA damage (2008), FEBS J., 275, 4211-4221.
[Kim 2008] Kim, S.I.; Kwak, J.H.; Wang, L.; Choi, M.E. Protein phosphatase 2A is a negative regulator of transforming growth factor-beta1-induced TAK1 activation in mesangial cells (2008), J. Biol. Chem., 283, 10753-10763.
[Gushiken 2008] Gushiken, F.C.; Patel, V.; Liu, Y.; Pradhan, S.; Bergeron, A.L.; Peng, Y.; Vijayan, K.V. Protein phosphatase 2A negatively regulates integrin alpha(IIb)beta(3) signaling (2008), J. Biol. Chem., 283, 12862-12869.
[Hsu 2008] Hsu, J.L.; Chen, H.C.; Peng, H.L.; Chang, H.Y. Characterization of the histidine-containing phosphotransfer protein B-mediated multistep phosphorelay system in Pseudomonas aeruginosa PAO1 (2008), J. Biol. Chem., 283, 9933-9944.
[Li 2008] Li, Y.; Wei, H.; Hsieh, T.C.; Pallas, D.C. Cdc55p-mediated E4orf4 growth inhibition in Saccharomyces cerevisiae is mediated only in part via the catalytic subunit of protein phosphatase 2A (2008), J. Virol., 82, 3612-3623.
[Xu 2008] Xu, Y.; Chen, Y.; Zhang, P.; Jeffrey, P.D.; Shi, Y. Structure of a protein phosphatase 2A holoenzyme: insights into B55-mediated Tau dephosphorylation (2008), Mol. Cell, 31, 873-885.
[Van Kanegan 2009] Van Kanegan, M.J.; Strack, S. The protein phosphatase 2A regulatory subunits B'beta and B'delta mediate sustained TrkA neurotrophin receptor autophosphorylation and neuronal differentiation (2009), Mol. Cell. Biol., 29, 662-674.
[Wang 2008c] Wang, B.; Zhang, P.; Wei, Q. Recent progress on the structure of Ser/Thr protein phosphatases (2008), Sci. China C Life Sci., 51, 487-494.
[Fortwendel 2009] Fortwendel, J.R.; Juvvadi, P.R.; Pinchai, N.; Perfect, B.Z.; Alspaugh, J.A.; Perfect, J.R.; Steinbach, W.J. Differential effects of inhibiting chitin and 1,3-{beta}-D-glucan synthesis in ras and calcineurin mutants of Aspergillus fumigatus (2009), Antimicrob. Agents Chemother., 53, 476-482.
[Hayashi 2009] Hayashi, H.; Campenot, R.B.; Vance, D.E.; Vance, J.E. Protection of neurons from apoptosis by apolipoprotein E-containing lipoproteins does not require lipoprotein uptake and involves activation of phospholipase Cgamma1 and inhibition of calcineurin (2009), J. Biol. Chem., 284, 29605-29613.
[Kilili 2010] Kilili, G.K.; Kyriakis, J.M. Mammalian Ste20-like kinase (Mst2) indirectly supports Raf-1/ERK pathway activity via maintenance of protein phosphatase-2A catalytic subunit levels and consequent suppression of inhibitory Raf-1 phosphorylation (2010), J. Biol. Chem., 285, 15076-15087.
[Zuo 2010] Zuo, Y.; Selvakumar, P.; Sharma, R.K. Molecular cloning and biochemical characterization of bovine retina calcineurin (2010), Mol. Cell. Biochem., 333, 73-82.
[Lee 2009] Lee, S.U.; Song, H.O.; Lee, W.; Singaravelu, G.; Yu, J.R.; Park, W.Y. Identification and characterization of a putative basic helix-loop-helix (bHLH) transcription factor interacting with calcineurin in C. elegans (2009), Mol. Cells, 28, 455-461.
[Martinez-Martinez 2009] Martinez-Martinez, S.; Genesca, L.; Rodriguez, A.; Raya, A.; Salichs, E.; Were, F.; Lopez-Maderuelo, M.D.; Redondo, J.M.; de la Luna, S. The RCAN carboxyl end mediates calcineurin docking-dependent inhibition via a site that dictates binding to substrates and regulators (2009), Proc. Natl. Acad. Sci. USA, 106, 6117-6122.
[Leng 1995] Leng, J.; Cameron, A.J.; Buckel, S.; Kennelly, P.J. Isolation and cloning of a protein-serine/threonine phosphatase from an archaeon (1995), J. Bacteriol., 177, 6510-6517.
[Mai 1998] Mai, B.; Frey, G.; Swanson, R.V.; Mathur, E.J.; Stetter, K.O. Molecular cloning and functional expression of a protein-serine/threonine phosphatase from the hyperthermophilic archaeon Pyrodictium abyssi TAG11 (1998), J. Bacteriol., 180, 4030-4035.
[Rubiolo 2012] Rubiolo, J.A.; Lopez-Alonso, H.; Alfonso, A.; Vega, F.V.; Vieytes, M.R.; Botana, L.M. Characterization and activity determination of the human protein phosphatase 2A catalytic subunit alpha expressed in insect larvae (2012), Appl. Biochem. Biotechnol., 167, 918-928.
[Du 2013] Du, Y.; Shi, Y.; Yang, J.; Chen, X.; Xue, M.; Zhou, W.; Peng, Y.L. A serine/threonine-protein phosphatase PP2A catalytic subunit is essential for asexual development and plant infection in Magnaporthe oryzae (2013), Curr. Genet., 59, 33-41.
[Peti 2013] Peti, W.; Nairn, A.C.; Page, R. Structural basis for protein phosphatase 1 regulation and specificity (2013), FEBS J., 280, 596-611.
[Sents 2013] Sents, W.; Ivanova, E.; Lambrecht, C.; Haesen, D.; Janssens, V. The biogenesis of active protein phosphatase 2A holoenzymes: a tightly regulated process creating phosphatase specificity (2013), FEBS J., 280, 644-661.
[Taira 2013] Taira, J.; Kida, Y.; Kuwano, K.; Higashimoto, Y. Protein phosphatase 2A dephosphorylates phosphoserines in nucleocytoplasmic shuttling and secretion of high mobility group box 1 (2013), J. Biochem., 154, 299-308.
[Chen 2014] Chen, J.; Hu, R.; Zhu, Y.; Shen, G.; Zhang, H. Arabidopsis thaliana phosphotyrosyl phosphatase activator is essential for protein phosphatase 2A holoenzyme assembly and plays important roles in hormone signaling, salt stress response, and plant development (2014), Plant Physiol., 166, 1519-1534.
[Rajagopalan 2018] Rajagopalan, K.; Dworkin, J. Identification and biochemical characterization of a novel protein phosphatase 2C-like Ser/Thr phosphatase in Escherichia coli (2018), J. Bacteriol., 200, e00225-18 .
[Chen 2016a] Chen, Z.; Dempsey, D.R.; Thomas, S.N.; Hayward, D.; Bolduc, D.M.; Cole, P.A. Molecular features of phosphatase and tensin homolog (PTEN) regulation by C-terminal phosphorylation (2016), J. Biol. Chem., 291, 14160-14169 .
[Sharma 2016] Sharma, A.K.; Arora, D.; Singh, L.K.; Gangwal, A.; Sajid, A.; Molle, V.; Singh, Y.; Nandicoori, V.K. Serine/threonine protein phosphatase PstP of Mycobacterium tuberculosis is necessary for accurate cell division and survival of pathogen (2016), J. Biol. Chem., 291, 24215-24230 .
[Menegatti 2015] Menegatti, A.C.O.; Vernal, J.; Terenzi, H. The unique serine/threonine phosphatase from the minimal bacterium Mycoplasma synoviae biochemical characterization and metal dependence (2015), J. Biol. Inorg. Chem., 20, 61-75 .
[Heijman 2017] Heijman, J.; Ghezelbash, S.; Wehrens, X.H.T.; Dobrev, D. Serine/threonine phosphatases in atrial fibrillation (2017), J. Mol. Cell. Cardiol., 103, 110-120 .
[Hoffman 2017] Hoffman, A.; Taleski, G.; Sontag, E. The protein serine/threonine phosphatases PP2A, PP1 and calcineurin A triple threat in the regulation of the neuronal cytoskeleton (2017), Mol. Cell. Neurosci., 84, 119-131 .
[Kant 2015] Kant, S.; Agarwal, S.; Pancholi, P.; Pancholi, V. The Streptococcus pyogenes orphan protein tyrosine phosphatase, SP-PTP, possesses dual specificity and essential virulence regulatory functions (2015), Mol. Microbiol., 97, 515-540 .
[Kramer 2017] Kramer, S. The ApaH-like phosphatase TbALPH1 is the major mRNA decapping enzyme of trypanosomes (2017), PLoS Pathog., 13, e1006456 .